Metabolic network designed to simulate the ASC-GSH pathway in chloroplasts under light/dark conditions
Modeling the ascorbate-glutathione cycle in chloroplasts under light/dark conditions. Edelmira Valero, et al. BMC Syst Biol. 2016;10:11. PMC4722729, F1

Metabolic network designed to simulate the ASC-GSH pathway in chloroplasts under light/dark conditions. a The light-dependent processes and enzymatic steps involved in the model; black and white checkered arrows indicate the steps which are light-dependent, so they are switched off under dark conditions. b the APX catalytic mechanism introduced into the network, including the inactivation of the enzyme by the reaction of CoI with H2O2 and continuous APX input into the system by de novo synthesis of the protein. c The spontaneous reactions included in the model; k j values (j = 1–6) were considered apparent bimolecular rate constants
